Reaction: D-xylofuranose (MNXM1112773) + NADP(+) (MNXM5) = H(+) (MNXM1) + D-xylono-1,4-lactone (MNXM4559) + NADPH (MNXM738702)
Mass and charge balanced.

The same reaction in each source database:
- Rhea: D-xylofuranose + NADP(+) = D-xylono-1,4-lactone + NADPH + H(+)

Names: D-xylose 1-dehydrogenase (NADP(+), D-xylono-1,4-lactone-forming)
EC numbers: 1.1.1.424 (D-xylose 1-dehydrogenase (NADP(+), D-xylono-1,4-lactone-forming))
Source identifiers: Rhea 64416
MetaNetX MNXR194270
